# C1y-C2x:O2x-*:C1y+C1y-C1y+C2x; C1y-C2x:O2x-*:C1y+O2x-C2x+O2x
KEGG reaction class RC02526 (atom-type changes at the reaction centre, the different atoms and the matched atoms)

Substrate-product pairs:
  Aflatoxin B1 / Aflatoxin B1-endo-8,9-epoxide
  Aflatoxin B1 / Aflatoxin B1-exo-8,9-epoxide

Reactions:
  Aflatoxin B1 + Oxygen + NADPH + H+ <=> Aflatoxin B1-endo-8,9-epoxide + H2O + NADP+ (R09407)
  Aflatoxin B1 + Oxygen + NADPH + H+ <=> Aflatoxin B1-exo-8,9-epoxide + H2O + NADP+ (R09408)
